MNXR205412: reaction in the MetaNetX namespace

Reaction: (S)-carnitine + (5Z,8Z,11Z)-eicosatrienoyl-CoA = Icosa-5,8,11-trienoylcarnitine + CoA
Mass and charge balanced.
Compounds:
- (S)-carnitine (MNXM1105736; chebi:11060), C7H15NO3, charge 0, SMILES C[N+](C)(C)C[C@@H](O)CC(=O)[O-]
- (5Z,8Z,11Z)-eicosatrienoyl-CoA (MNXM1371778; chebi:234423), C41H64N7O17P3S, charge -4, SMILES CCCCCCCC/C=C\C/C=C\C/C=C\CCCC(=O)SCCNC(=O)CCNC(=O)[C@H](O)C(C)(C)COP(=O)([O-])OP(=O)([O-])OC[C@H]1O[C@@H](N2C=NC3=C2N=CN=C3N)[C@H](O)[C@@H]1OP(=O)([O-])[O-]
- Icosa-5,8,11-trienoylcarnitine (MNXM1505059; hmdb:HMDB0241579), C27H47NO4, charge 0, SMILES CCCCCCCCC=CCC=CCC=CCCCC(=O)OC(CC(=O)[O-])C[N+](C)(C)C
- CoA (MNXM727276; chebi:57287), C21H32N7O16P3S, charge -4, SMILES CC(C)(COP(=O)([O-])OP(=O)([O-])OC[C@H]1O[C@@H](N2C=NC3=C2N=CN=C3N)[C@H](O)[C@@H]1OP(=O)([O-])[O-])[C@@H](O)C(=O)NCCC(=O)NCCS

The same reaction in each source database:
- VMH HMR_2693: L-Carnitine + 5Z,8Z,11Z-Eicosatrienoyl Coenzyme A => Coenzyme A + 5Z,8Z,11Z-Eicosatrienoylcarnitine
- VMH HMR_2697: L-Carnitine + 5Z,8Z,11Z-Eicosatrienoyl Coenzyme A => Coenzyme A + 5Z,8Z,11Z-Eicosatrienoylcarnitine
- VMH HMR_2848: L-Carnitine + 5Z,8Z,11Z-Eicosatrienoyl Coenzyme A => Coenzyme A + 5Z,8Z,11Z-Eicosatrienoylcarnitine
